Relations of Homo sapiens SIGLEC6 in Comparative Toxicogenomics Database, through Pathway Commons

SIGLEC6 is affected by Arsenic Trioxide [PMID 15761015]; Silver [PMID 28959546]; Zinc deficiency [PMID 16979875]; benzo[a]pyrene [PMID 27901495]; bis(2-ethylhexyl) phthalate [PMID 31163220]; butanal [PMID 26079696]; ethylparaben [PMID 37690743]; folic acid [PMID 21867686]; fulvestrant [PMID 31601247]; methcathinone [PMID 22303338]; nickel atom [PMID 24768652, 25583101]; pentanal [PMID 26079696]; phorbol 13-acetate 12-myristate [PMID 16979875]; sulforaphane [PMID 26833863]; titanium dioxide [PMID 19695317]; valproic acid [PMID 29154799].